Organism: Histophilus somni (strain 129Pt) (Haemophilus somnus)

Sub-pathway: glycine from L-serine
Step 1 of 1: Serine hydroxymethyltransferase, gene glyA (HS_1627), UniProt Q0I555, EC 2.1.2.1
  (6R)-5,10-methylene-5,6,7,8-tetrahydrofolate + glycine + H2O = (6S)-5,6,7,8-tetrahydrofolate + L-serine [RHEA:15481]
  Cofactors: pyridoxal 5'-phosphate
  Location: Cytoplasm
  Evidence for the pathway: by sequence model

Pathway: glycine biosynthesis (amino-acid biosynthesis) in Histophilus somni (strain 129Pt) (Haemophilus somnus).
